ATP + L-beta-Phenylalanine <=> Diphosphate + (3R)-beta-Phenylalanineadenylate
KEGG reaction R13497

[Equation]
ATP + L-beta-Phenylalanine <=> Diphosphate + (3R)-beta-Phenylalanineadenylate

[Compounds]
ATP (C00002, C10H16N5O13P3)
Diphosphate (C00013, H4P2O7)
L-beta-Phenylalanine (C20487, C9H11NO2)
[(3R)-beta-Phenylalanyl]adenylate (C23032)

[Enzymes]
(3R)-beta-phenylalanine---CoA ligase (EC 6.2.1.78)

[Comment]
the first step of two-step reaction (see R13496, R13497+R13498)
